MNXR123375: reaction in the MetaNetX namespace

Reaction: pyridoxal 5'-phosphate + an aminated amino group donor = pyridoxamine 5'-phosphate + a deaminated amine donor
Not balanced or not checked.
Compounds:
- pyridoxal 5'-phosphate (MNXM161; chebi:597326), C8H8NO6P, charge -2, SMILES CC1=C(O)C(C=O)=C(COP(=O)([O-])[O-])C=N1
- an aminated amino group donor (MNXM4466; metacycM:Aminated-Amine-Donors), H6N*, charge 1, SMILES [H][*]([H])([H])[N+]([H])([H])[H]
- pyridoxamine 5'-phosphate (MNXM366; chebi:58451), C8H12N2O5P, charge -1, SMILES CC1=C(O)C(C[NH3+])=C(COP(=O)([O-])[O-])C=N1
- a deaminated amine donor (named as in the source reaction)

The same reaction in each source database:
- MetaCyc RXN0-7074: pyridoxamine 5'-phosphate + a deaminated amino group donor <=> pyridoxal 5'-phosphate + an aminated amino group donor
- ModelSEED rxn41937: Pyridoxamine phosphate + Deaminated-Amine-Donors = Pyridoxal phosphate + Aminated-Amine-Donors
